EP1 signaling in keratinocytes
The role of the EP receptors for prostaglandin E2 in skin and skin cancer. J. E. Rundhaug, et al. Cancer Metastasis Rev. 2011 Dec;30(3-4):465-480. PMC3236828, F2

EP1 signaling in keratinocytes. Ligand activation of the EP1 receptor causes conformation changes resulting in activation of the heterotrimeric G protein, Gq. Activation causes release of GDP from the Gα subunit and the binding of GTP, which is associated with release of Gβγ and activation of phospholipase C beta (PLCβ). Activated PLCβ hydrolyzes phosphatidyl inositol 4,5-bisphosphate to 1,2-diacylglycerol (DAG) and inositol 1,4,5-trisphosphate (IP3). IP3 raises cytoplasmic Ca2+ levels via movement from endoplasmic reticulum stores, leading to activation of calcium signaling pathways. DAG activates protein kinase C (PKC), which subsequently activates the MAPK pathway via Raf-1 activation. PKC can also be activated by the phorbol ester tumor promoters; chronic activation of EP1 may confer tumor promoting/progression activity through PKC

Candidate Homo sapiens genes, from OCR of the figure and alias matching: BRAF, ARAF, PLCB4, PRKCA, RAF1, PRKCG, PLCB3, PRKD3, PRKCB, PRKCZ, PRKCE, PRKCD, MAPK1, PLCB2, GNAQ, PRKCH, PLCB1, PRKCQ, PRKCI
